DYNC1LI2-DT (Homo sapiens): relations recorded in Comparative Toxicogenomics Database

DYNC1LI2-DT is affected by BKM120 [PMID 36139627]; sotorasib [PMID 36139627]; trametinib [PMID 36139627].